Chorismate biosynthesis in Beutenbergia cavernae (strain ATCC BAA-8 / DSM 12333 / CCUG 43141 / JCM 11478 / NBRC 16432 / NCIMB 13614 / HKI 0122)

Class: Metabolic intermediate biosynthesis

Sub-pathway: chorismate from D-erythrose 4-phosphate and phosphoenolpyruvate
Step 7 of 7: Chorismate synthase, gene aroC (Bcav_2019), UniProt C5C5T3, EC 4.2.3.5
  5-O-(1-carboxyvinyl)-3-phosphoshikimate = chorismate + phosphate [RHEA:21020]
  Cofactors: FMNH2
  Evidence for the pathway: by sequence model
